Reaction: D-myo-inositol-1,4,5-trisphosphate 5-phosphohydrolase
KEGG reaction R03394

Equation
D-myo-Inositol 1,4,5-trisphosphate + H2O <=> 1D-myo-Inositol 1,4-bisphosphate + Orthophosphate

Compounds
- H2O (C00001, H2O)
- Orthophosphate (C00009, H3PO4)
- 1D-myo-Inositol 1,4-bisphosphate (C01220, C6H14O12P2)
- D-myo-Inositol 1,4,5-trisphosphate (C01245, C6H15O15P3)

Substrate-product pairs
- 1D-myo-Inositol 1,4-bisphosphate / D-myo-Inositol 1,4,5-trisphosphate (RC00078)

Pathways
- Inositol phosphate metabolism (map00562)
- Metabolic pathways (map01100)

Enzymes
- inositol-polyphosphate 5-phosphatase (EC 3.1.3.56)

Orthologs
- inositol polyphosphate 5-phosphatase INPP5A (INPP5A, K01106): human INPP5J, INPP5A, INPP5K
- type I inositol polyphosphate 5-phosphatase IP5P1/2 (IP5P1_2, K24221): Arabidopsis IP5PI, IP5PII
- inositol polyphosphate 5-phosphatase INPP5J/K (INPP5J_K, K24222): human INPP5J, INPP5K

Cross-references
- RHEA: 19800
